Organism: Arabidopsis thaliana
Source: PlantGSEA

Genes (25):
ASN1, AT1G30870, AT1G80440, AT2G16365, AT2G17880, AT2G23910, AT3G29970, AT3G53250, AT4G07820, AT4G12410, AT4G17670, AT4G18650, AT5G59080, BT2, ELIP2, ERD7, GBF3, HY5, LEA4-5, MOP10, MRN1, PIL6, PME61, RHS19, WSD1

Set: LEIVAR_SSTF_WT-R1-WT-RC-PIFQ-D/WT-D_DIFF
SSTF genes defined as ambiguous since they show converse responses (Induction or Repression) in WT-R1, WT-Rc and/or pifq-D relative to WT-D.  (Dataset5 PubmedID:19920208)
Collection: Literature
